Organism: Clostridium bartlettii DSM 16795
Source: RegPrecise 3
Regulator type: RNA regulatory element
Size: 2 genes in 2 operons
Method: comparative genomics reconstruction; positions are relative to the first gene's start codon

Regulated operons:
Operon tyrZ
  Element: ATTAAGGTGGTAACG... at -78 (score 21.6)
  tyrZ (CLOBAR_01591): Tyrosyl-tRNA synthetase (EC 6.1.1.1) ## cluster 2
Operon tyrS
  Element: AAAAAGCTAAGATAA... at -291 (score 123)
  tyrS (CLOBAR_01791): Tyrosyl-tRNA synthetase (EC 6.1.1.1) ## cluster 1

Regulon: T-box(Tyr) regulon
Biological process: Amino acid metabolism
Effector: Tyr-tRNA
Regulator family: RF00230
Regulog: T-box(Tyr) - Clostridiaceae
